Reaction: NADH (MNXM10) + an aldehyde (MNXM277) = 1-Alcohol (MNXM730357) + NAD(+) (MNXM8)
Not balanced or not checked.
Compounds:
- NADH (MNXM10; chebi:57945), C21H27N7O14P2, charge -2, SMILES NC(=O)C1=CN([C@@H]2O[C@H](COP(=O)([O-])OP(=O)([O-])OC[C@H]3O[C@@H](N4C=NC5=C4N=CN=C5N)[C@H](O)[C@@H]3O)[C@@H](O)[C@H]2O)C=CC1
- an aldehyde (MNXM277; chebi:17478), CHO*, charge 0, SMILES [*]C=O
- 1-Alcohol (MNXM730357; seedM:cpd00195), CH3O*, charge 0, SMILES [*]C([H])([H])O[H]
- NAD(+) (MNXM8; chebi:57540), C21H26N7O14P2, charge -1, SMILES NC(=O)C1=CC=C[N+]([C@@H]2O[C@H](COP(=O)([O-])OP(=O)([O-])OC[C@H]3O[C@@H](N4C=NC5=C4N=CN=C5N)[C@H](O)[C@@H]3O)[C@@H](O)[C@H]2O)=C1

The same reaction in each source database:
- ModelSEED: NAD + 1-Alcohol = NADH + H+ + RCHO

Names: primary_alcohol:NAD+ oxidoreductase; R00623; alcohol dehydrogenase; alcohol dehydrogenase [NAD(P)(+)]
EC numbers: 1.1.1.1 (alcohol dehydrogenase); 1.1.1.71 (alcohol dehydrogenase [NAD(P)(+)])
Source identifiers: ModelSEED rxn05871
MetaNetX MNXR146994
